# Deltaretrovirus gag polyprotein
KEGG ortholog K23017
Symbol: gag

Pathways
* Viral genome structure (map03230)

Functional classification
* KEGG Orthology (KO) > Brite Hierarchies > Viral protein families > Viral proteins
* Viral proteins > ssRNA-RT viruses > Human T-cell leukemia virus

References
* Rayne F et al. In vivo homodimerisation of HTLV-1 Gag and MA gives clues to the retroviral capsid and TM envelope protein arrangement. J Mol Biol 343:903-16 (2004) doi:10.1016/j.jmb.2004.09.013
